Pathway: CTP biosynthesis via de novo pathway
Organism: Saccharolobus islandicus (strain M.16.4 / Kamchatka #3) (Sulfolobus islandicus)

Class: Pyrimidine metabolism

Sub-pathway: UDP from UMP (UMPK route)
Step 1 of 1: Uridylate kinase, gene pyrH (M164_1231), UniProt C4KGX1, EC 2.7.4.22
  UMP + ATP = UDP + ADP [RHEA:24400]
  Regulation: Inhibited by UTP.
  Location: Cytoplasm
  Evidence for the pathway: by sequence model
